Direct regulation mechanism of microglial LDs
Interaction Between Microglial Lipid Droplet Metabolism and Immune Polarisation After Stroke: Mechanisms and Therapeutic Prospects. Junchi Yang, et al. Cell Mol Neurobiol. 2026 Dec;46(NA). PMC12796088, F1

Direct regulation mechanism of microglial LDs.Homeostasis of microglial lipid droplets is regulated through four core direct pathways. In the fatty acid uptake process, the fatty acid transporter CD36 on the cell surface recognizes and binds extracellular free fatty acids (FFA), internalizing them via endocytosis to provide substrates for lipid droplet (LD) synthesis. In the triglyceride (TG) regulatory pathway, internalized FFAs are catalyzed by acyl-CoA synthetase (ACSL) to generate fatty acyl-CoA, which is then esterified with glycerol-3-phosphate to synthesize TGs stored in the LD core. The LD-coating protein PLIN2 anchors to the LD monolayer phospholipid membrane via its N-terminal domain, forming a physical barrier, while its C-terminal structure binds to comparative gene identification-58 (CGI-58), inhibiting the formation of the adipose-triglyceride lipase (ATGL)-CGI-58 complex and thereby suppressing lipolysis initiation. When energy mobilization is required, ATGL, hormone-sensitive lipase (HSL), and monoacylglycerol lipase (MGL) sequentially catalyze the hydrolysis of TGs into diacylglycerol (DAG), monoacylglycerol (MAG), and ultimately release FFAs and glycerol (Gly). The autophagy-lysosome pathway selectively degrades LDs: the autophagosome membrane protein microtubule-associated protein 1 light chain 3 (LC3) binds to the LC3-interacting region on the LD surface protein PLIN2, driving the encapsulation of LDs by autophagosomes. Subsequently, autophagosomes fuse with lysosomes, and lysosomal acid lipase (LAL) is activated in the acidic environment to hydrolyze TGs into FFAs and glycerol. In the cholesterol transport process, intracellular free cholesterol is reverse-transported out of the cell via the transporters ATP-binding cassette transporter A1 (ABCA1) and ABCG1, binding to apolipoprotein A-I (ApoA-I) to form nascent high-density lipoprotein (HDL) or to mature HDL particles, respectively, thereby completing cholesterol efflux.(TG, Triglyceride; CE, Cholesterol ester; PLIN2, Perilipin 2; CGI-58, Comparative gene identification-58; LC3, Microtubule-associated protein 1 light chain 3; LAL, Lysosomal acid lipase; ATGL, Adipose-triglyceride lipase; HSL, Hormone-sensitive lipase; MGL, Monoacylglycerol lipase; DAG, Diacylglycerol; MAG, Monoacylglycerol; Gly, Glycerol; FFA, Free fatty acids; ACSL, Acyl-CoA synthetase; ABCA1, ATP-binding cassette transporter A1; ABCG1, ATP-binding cassette transporter G1; ApoA-I, Apolipoprotein A-I; HDL, High-density lipoprotein; CD36, Cluster of differentiation 36). This Figure is original. Created with MedPeer (medpeer.cn)

Automatic matches of the figure's words to Homo sapiens gene names (unchecked): PLIN2, TG, MAG, ABCA1, ABCG1, CD36
